MNXR114928: 4-hydroxybenzoate,NAD(P)H:oxygen oxidoreductase (1-hydroxylating, decarboxylating)

Reaction: NAD(P) (MNXM137) + CO2 (MNXM13) + hydroquinone (MNXM376) + H2O (WATER) = NAD(P)H (MNXM162231) + 4-hydroxybenzoate (MNXM164) + O2 (MNXM735438)
Not balanced or not checked.
Compounds:
- NAD(P) (MNXM137; metacycM:NAD-P-OR-NOP), C21H25N7O14P2*, charge -1, SMILES [*]O[C@@H]1[C@H](O)[C@@H](COP(=O)([O-])OP(=O)([O-])OC[C@H]2O[C@@H]([N+]3=CC=CC(C(N)=O)=C3)[C@H](O)[C@@H]2O)O[C@H]1N1C=NC2=C(N)N=CN=C21
- CO2 (MNXM13; chebi:16526), CO2, charge 0, SMILES O=C=O
- hydroquinone (MNXM376; chebi:17594), C6H6O2, charge 0, SMILES OC1=CC=C(O)C=C1
- H2O (WATER; mnx:WATER), H2O, charge 0, SMILES [H]O[H]
- NAD(P)H (MNXM162231; metacycM:NADH-P-OR-NOP), C21H26N7O14P2*, charge -2, SMILES [*]O[C@@H]1[C@H](O)[C@@H](COP(=O)([O-])OP(=O)([O-])OC[C@H]2O[C@@H](N3C=CCC(C(N)=O)=C3)[C@H](O)[C@@H]2O)O[C@H]1N1C=NC2=C1N=CN=C2N
- 4-hydroxybenzoate (MNXM164; chebi:17879), C7H5O3, charge -1, SMILES O=C([O-])C1=CC=C(O)C=C1
- O2 (MNXM735438; chebi:15379), O2, charge 0, SMILES O=O
EC numbers: 1.14.13.64 (4-hydroxybenzoate 1-hydroxylase)

The same reaction in each source database:
- MetaCyc 1.14.13.64-RXN: NAD(P)H + dioxygen + 4-hydroxybenzoate + 2 H+ => NAD(P)+ + CO2 + H2O + hydroquinone
- ModelSEED rxn17091 (4-hydroxybenzoate,NAD(P)H:oxygen oxidoreductase (1-hydroxylating, decarboxylating); 1.14.13.64-RXN.c; 4-hydroxybenzoate 1-hydroxylase; 4-hydroxybenzoate 1-monooxygenase): O2 + 2 H+ + 4-Hydroxybenzoate + NADH-P-OR-NOP = H2O + CO2 + Quinol + NAD-P-OR-NOP
